PARVB
Type: protein
Organism: Homo sapiens
Identifier: Q9HBI1
Protein name: Beta-parvin

Curated causal relations that act on it:
ILK (Scaffold protein ILK) up-regulates the activity of PARVB by phosphorylation.
  Evidence (PMID 15159419; Homo sapiens): These results indicate that affixin directly associates with α-actinin only when its CH2 domain is phosphorylated by ILK. This may indicate that phosphorylation of the CH2 domain by ILK induces a conformational change of the CH2 domain of affixin, which enables affixin to interact with alpha-actinin to evoke the subsequent maturation of the FA complex.